MNXR155802: 1 4 dihydroxy 2 naphthoate octaprenyltransferase

Reaction: NADH + diphosphate + CO2 + 3 H(+) + 2-demethylmenaquinone-8 = octaprenyl diphosphate + 1,4-dihydroxy-2-naphthoate + NAD(+)
Mass and charge balanced.
Compounds:
- NADH (MNXM10; chebi:57945), C21H27N7O14P2, charge -2, SMILES NC(=O)C1=CN([C@@H]2O[C@H](COP(=O)([O-])OP(=O)([O-])OC[C@H]3O[C@@H](N4C=NC5=C4N=CN=C5N)[C@H](O)[C@@H]3O)[C@@H](O)[C@H]2O)C=CC1
- diphosphate (MNXM11; chebi:33019), HO7P2, charge -3, SMILES [H]OP(=O)([O-])OP(=O)([O-])[O-]
- CO2 (MNXM13; chebi:16526), CO2, charge 0, SMILES O=C=O
- H(+) (MNXM1; mnx:PROTON), H, charge 1, SMILES [H+]
- 2-demethylmenaquinone-8 (MNXM2178; chebi:48455), C50H70O2, charge 0, SMILES CC(C)=CCC/C(C)=C/CC/C(C)=C/CC/C(C)=C/CC/C(C)=C/CC/C(C)=C/CC/C(C)=C/CC/C(C)=C/CC1=CC(=O)C2=CC=CC=C2C1=O
- octaprenyl diphosphate (MNXM1372304; chebi:53045), C40H68O7P2, charge 0, SMILES CC(C)=CCCC(C)=CCCC(C)=CCCC(C)=CCCC(C)=CCCC(C)=CCCC(C)=CCCC(C)=CCOP(=O)(O)OP(=O)(O)O
- 1,4-dihydroxy-2-naphthoate (MNXM552; chebi:11173), C11H7O4, charge -1, SMILES O=C([O-])C1=C(O)C2=C(C=CC=C2)C(O)=C1
- NAD(+) (MNXM8; chebi:57540), C21H26N7O14P2, charge -1, SMILES NC(=O)C1=CC=C[N+]([C@@H]2O[C@H](COP(=O)([O-])OP(=O)([O-])OC[C@H]3O[C@@H](N4C=NC5=C4N=CN=C5N)[C@H](O)[C@@H]3O)[C@@H](O)[C@H]2O)=C1

The same reaction in each source database:
- BiGG DHNAOT_1 (1 4 dihydroxy 2 naphthoate octaprenyltransferase): 2-Demethylmenaquinone 8 + CO2 CO2 + Nicotinamide adenine dinucleotide - reduced + Diphosphate = 1,4-Dihydroxy-2-naphthoate + Nicotinamide adenine dinucleotide + All-trans-Octaprenyl diphosphate
